Organism: Coxiella burnetii (strain RSA 331 / Henzerling II)

Sub-pathway: 5-aminolevulinate from L-glutamyl-tRNA(Glu)
Step 1 of 2: Glutamyl-tRNA reductase, gene hemA (COXBURSA331_A0118), UniProt A9N9K1, EC 1.2.1.70
  (S)-4-amino-5-oxopentanoate + tRNA(Glu) + NADP(+) = L-glutamyl-tRNA(Glu) + NADPH + H(+) [RHEA:12344]
  Function: Catalyzes the NADPH-dependent reduction of glutamyl-tRNA(Glu) to glutamate 1-semialdehyde (GSA).
  Evidence for the pathway: by sequence model
Step 2 of 2: Glutamate-1-semialdehyde 2,1-aminomutase, gene hemL (COXBURSA331_A2085), UniProt A9NAX3, EC 5.4.3.8
  (S)-4-amino-5-oxopentanoate = 5-aminolevulinate [RHEA:14265]
  Cofactors: pyridoxal 5'-phosphate
  Location: Cytoplasm
  Evidence for the pathway: by sequence model

Sub-pathway: coproporphyrinogen-III from 5-aminolevulinate
Step 2 of 4: Porphobilinogen deaminase, gene hemC (COXBURSA331_A0011), UniProt A9N910, EC 2.5.1.61
  4 porphobilinogen + H2O = hydroxymethylbilane + 4 NH4(+) [RHEA:13185]
  Cofactors: dipyrromethane
  Function: Tetrapolymerization of the monopyrrole PBG into the hydroxymethylbilane pre-uroporphyrinogen in several discrete steps.
  Evidence for the pathway: by sequence model
Step 4 of 4: Uroporphyrinogen decarboxylase, gene hemE (COXBURSA331_A0377), UniProt A9NB09, EC 4.1.1.37
  uroporphyrinogen III + 4 H(+) = coproporphyrinogen III + 4 CO2 [RHEA:19865]
  Location: Cytoplasm
  Function: Catalyzes the decarboxylation of four acetate groups of uroporphyrinogen-III to yield coproporphyrinogen-III.
  Evidence for the pathway: by sequence model

Sub-pathway: protoporphyrinogen-IX from coproporphyrinogen-III (O2 route)
Step 1 of 1: Oxygen-dependent coproporphyrinogen-III oxidase, gene hemF (COXBURSA331_A1921), UniProt A9NA93, EC 1.3.3.3
  coproporphyrinogen III + O2 + 2 H(+) = protoporphyrinogen IX + 2 CO2 + 2 H2O [RHEA:18257]
  Cofactors: a divalent metal cation
  Location: Cytoplasm
  Evidence for the pathway: by sequence model

Pathway: protoporphyrin-IX biosynthesis (porphyrin-containing compound metabolism) in Coxiella burnetii (strain RSA 331 / Henzerling II).
